Organism: Homo sapiens
Source: PhosphoSitePlus disease-associated sites

Proteins with increased modification (2):
- MTOR (mechanistic target of rapamycin kinase): S2448-p increased; PMID 19079619
- RPS6KB1 (ribosomal protein S6 kinase B1): T412-p increased; PMID 19079619

Disease: cervical squamous cell carcinoma
